Organism: Homo sapiens
Source: OmniPath curated transcription factor targets

Targets, with the resources that list them (3):
- CEBPA (CCAAT enhancer binding protein alpha): CollecTRI, DoRothEA, ExTRI, HTRI, HTRIdb, NTNU.Curated; PMID 19074951
- CYP3A7 (cytochrome P450 family 3 subfamily A member 7): CollecTRI, DoRothEA, TRRUST; PMID 19706729
- CYP3A4 (cytochrome P450 family 3 subfamily A member 4): CollecTRI, DoRothEA, ExTRI, TRRUST; PMID 12695546, 19706729, 19934400

Transcription factor: FOXA3 (forkhead box A3)
